Pathway: L-methionine biosynthesis via de novo pathway
Organism: Thioalkalivibrio nitratireducens (strain DSM 14787 / UNIQEM 213 / ALEN2)

Class: Amino-acid biosynthesis

Sub-pathway: O-succinyl-L-homoserine from L-homoserine
Step 1 of 1: Homoserine O-succinyltransferase, gene metAS (TVNIR_3633), UniProt L0E1U3, EC 2.3.1.46
  L-homoserine + succinyl-CoA = O-succinyl-L-homoserine + CoA [RHEA:22008] PMID:28581482
  Location: Cytoplasm
  Function: Transfers a succinyl group from succinyl-CoA to L-homoserine, forming succinyl-L-homoserine.
  Evidence for the pathway: by sequence model
